Reactions of EC class 2.4.2 outside named pathways (BKMS-react)

1. purine ribonucleoside + phosphate = purine + alpha-D-ribose 1-phosphate
   enzyme: purine-nucleoside phosphorylase (EC 2.4.2.1)
   note: general reaction (see R01561, R01863, R02147 and R02297); natural substrates, nucleotide, protein
   ids: KEGG R08368; MetaCyc PNP-RXN; BRENDA BR44267
2. NAD+ + peptide diphthamide = nicotinamide + peptide N-(ADP-D-ribosyl)diphthamide
   enzyme: NAD+-diphthamide ADP-ribosyltransferase (EC 2.4.2.36)
   note: natural substrates
   ids: KEGG R04074; MetaCyc RXN-11372; SABIO-RK 3807; BRENDA BR44275,BS398961
3. NAD+ + [dinitrogen reductase] = nicotinamide + ADP-D-ribosyl-[dinitrogen reductase]
   enzyme: NAD+-dinitrogen-reductase ADP-D-ribosyltransferase (EC 2.4.2.37)
   note: natural substrates, generic, protein
   ids: KEGG R03447; MetaCyc 2.4.2.37-RXN; BRENDA BR44276,BS323227
4. UDP-alpha-D-xylose + a flavonol 3-O-glycoside = UDP + a flavonol 3-[beta-D-xylosyl-(1->2)-beta-D-glycoside]
   enzyme: flavonol-3-O-glycoside xylosyltransferase (EC 2.4.2.35)
   note: natural substrates
   ids: MetaCyc 2.4.2.35-RXN; BRENDA BR47400
5. dolichyl D-xylosyl phosphate + protein = dolichyl phosphate + D-xylosylprotein
   enzyme: dolichyl-xylosyl-phosphate-protein xylosyltransferase (EC 2.4.2.33)
   note: natural substrates, polymer, protein
   ids: KEGG R03356; MetaCyc 2.4.2.33-RXN; BRENDA BR47453
6. UDP-D-xylose + dolichyl phosphate = UDP + dolichyl D-xylosyl phosphate
   enzyme: dolichyl-phosphate D-xylosyltransferase (EC 2.4.2.32)
   note: natural substrates, polymer
   ids: KEGG R01472; MetaCyc 2.4.2.32-RXN; BRENDA BR47660
7. 4-amino-4-deoxy-alpha-L-arabinopyranosyl ditrans,octacis-undecaprenyl phosphate + lipid IVA = lipid IIA + ditrans,octacis-undecaprenyl phosphate
   enzyme: lipid IVA 4-amino-4-deoxy-L-arabinosyltransferase (EC 2.4.2.43)
   note: natural substrates
   ids: MetaCyc RXN-12366; BRENDA BR49177
8. 4-amino-4-deoxy-alpha-L-arabinopyranosyl ditrans,octacis-undecaprenyl phosphate + alpha-Kdo-(2->4)-alpha-Kdo-(2->6)-lipid IVA = 4'-alpha-L-Ara4N-alpha-Kdo-(2->4)-alpha-Kdo-(2->6)-lipid IVA + ditrans,octacis-undecaprenyl phosphate
   enzyme: lipid IVA 4-amino-4-deoxy-L-arabinosyltransferase (EC 2.4.2.43)
   note: natural substrates
   ids: MetaCyc RXN-12367; BRENDA BR49534
9. UDP-alpha-D-xylose + an anthocyanidin 3-O-beta-D-glucoside = UDP + an anthocyanidin 3-O-beta-D-sambubioside
   enzyme: anthocyanidin 3-O-glucoside 2'''-O-xylosyltransferase (EC 2.4.2.51)
   note: natural substrates
   ids: MetaCyc RXN-13975; BRENDA BR50428
10. purine 2'-deoxyribonucleoside + phosphate = purine + 2-deoxy-alpha-D-ribose 1-phosphate
   enzyme: purine-nucleoside phosphorylase (EC 2.4.2.1)
   note: natural substrates, nucleotide, protein
   ids: MetaCyc RXN-14029; BRENDA BR50558
11. UDP-alpha-D-xylose + kaempferol = UDP + kaempferol 3-O-beta-D-xyloside
   enzyme: kaempferol 3-O-xylosyltransferase (EC 2.4.2.56)
   note: natural substrates
   ids: MetaCyc RXN-14702; BRENDA BR50665
12. UDP-beta-L-arabinofuranose + [protein]-trans-4-hydroxy-L-proline = UDP + [protein]-trans-4-(beta-L-arabinofuranosyl)oxy-L-proline
   enzyme: hydroxyproline O-arabinosyltransferase (EC 2.4.2.58)
   note: natural substrates, protein
   ids: MetaCyc RXN-15011; BRENDA BR51710
13. UDP-alpha-D-xylose + [protein with EGF-like domain]-L-serine = UDP + [protein with EGF-like domain]-3-O-(beta-D-xylosyl)-L-serine
   enzyme: EGF-domain serine xylosyltransferase (EC 2.4.2.63)
   note: natural substrates, protein
   ids: MetaCyc RXN-21076; BRENDA BR53077
14. deoxyinosine + guanine = hypoxanthine + deoxyguanosine
   enzyme: nucleoside deoxyribosyltransferase (EC 2.4.2.6)
   note: natural substrates
   ids: MetaCyc RXN-22627; BRENDA BS354835
15. deoxyinosine + thymine = hypoxanthine + thymidine
   enzyme: nucleoside deoxyribosyltransferase (EC 2.4.2.6)
   note: natural substrates
   ids: MetaCyc RXN-22630; BRENDA BS354842
16. inosine + adenine = hypoxanthine + adenosine
   enzyme: purine-nucleoside phosphorylase (EC 2.4.2.1); nucleoside ribosyltransferase (EC 2.4.2.5); nucleoside deoxyribosyltransferase (EC 2.4.2.6)
   note: natural substrates
   ids: MetaCyc RXN-22628; SABIO-RK 13271; BRENDA BS356213
17. inosine + xanthine = hypoxanthine + xanthosine
   enzyme: nucleoside ribosyltransferase (EC 2.4.2.5)
   note: natural substrates
   ids: MetaCyc RXN-22629; BRENDA BS356214
18. guanine + inosine = guanosine + hypoxanthine
   enzyme: nucleoside ribosyltransferase (EC 2.4.2.5)
   note: natural substrates
   ids: MetaCyc RXN-22626; BRENDA BS356219
19. a 2,4-dioxotetrahydropyrimidine D-ribonucleotide + diphosphate = a 2,4-dioxotetrahydropyrimidine + 5-phospho-alpha-D-ribose 1-diphosphate
   enzyme: dioxotetrahydropyrimidine phosphoribosyltransferase (EC 2.4.2.20)
   note: natural substrates, nucleotide
   ids: KEGG R04346; MetaCyc 2.4.2.20-RXN; BRENDA BR47489
20. 2-deoxy-D-ribosyl-base1 + base2 = 2-deoxy-D-ribosyl-base2 + base1
   enzyme: nucleoside deoxyribosyltransferase (EC 2.4.2.6)
   note: general reaction; natural substrates, nucleotide, protein
   ids: KEGG R04168; MetaCyc NUCLEOSIDE-DEOXYRIBOSYLTRANSFERASE-RXN; BRENDA BR47507
21. D-ribosyl-base1 + base2 = D-ribosyl-base2 + base1
   enzyme: nucleoside ribosyltransferase (EC 2.4.2.5)
   note: natural substrates, protein
   ids: KEGG R03852; BRENDA BR47661
22. 4-amino-4-deoxy-alpha-L-arabinopyranosyl ditrans,octacis-undecaprenyl phosphate + alpha-Kdo-(2->4)-alpha-Kdo-(2->6)-lipid A = alpha-Kdo-(2->4)-alpha-Kdo-(2->6)-[4-P-L-Ara4N]-lipid A + ditrans,octacis-undecaprenyl phosphate
   enzyme: lipid IVA 4-amino-4-deoxy-L-arabinosyltransferase (EC 2.4.2.43)
   note: natural substrates, generic, polymer
   ids: BRENDA BR49533
23. ADP + ATP = ATP + ADP
   enzyme: nicotinamide phosphoribosyltransferase (EC 2.4.2.12)
   note: natural substrates
   ids: KEGG R00124; BRENDA BS141550
24. tRNAqueuine + guanine = tRNAguanine + queuine
   enzyme: tRNA-guanosine34 preQ1 transglycosylase (EC 2.4.2.29); tRNA-guanosine34 queuine transglycosylase (EC 2.4.2.64)
   note: natural substrates
   ids: KEGG R03789; SABIO-RK 3547; BRENDA BS393731
25. Pyrimidine nucleoside + Orthophosphate <=> Pyrimidine + alpha-D-Ribose 1-phosphate + H+
   enzyme: pyrimidine-nucleoside phosphorylase (EC 2.4.2.2); uridine phosphorylase (EC 2.4.2.3)
   note: natural substrates, nucleotide
   ids: KEGG R02298; BRENDA BS399006
26. NAD+ + Protein-L-arginine <=> Nicotinamide + Protein-omega-N-(ADP-D-ribosyl)-L-arginine
   enzyme: NAD+-protein-arginine ADP-ribosyltransferase (EC 2.4.2.31)
   note: natural substrates, protein
   ids: KEGG R00555; MetaCyc 2.4.2.31-RXN; BRENDA BS434705
27. NAD+ + L-arginine = nicotinamide + Nomega-(ADP-D-ribosyl)-L-arginine + H+
   enzyme: NAD+-protein-arginine ADP-ribosyltransferase (EC 2.4.2.31)
   note: natural substrates
   ids: SABIO-RK 967; BRENDA BR47511
28. UDP-D-xylose + Glcbeta-Ser53-EGF-like domain of bovine factor IX(45-87) = UDP + Xylalpha(1-3)Glcbeta-Ser53-EGF-like domain of bovine factor IX(45-87)
   enzyme: UDP-D-xylose:beta-D-glucoside alpha-1,3-D-xylosyltransferase (EC 2.4.2.42)
   note: natural substrates
   ids: SABIO-RK 12755; BRENDA BS402966
29. Thymidine + Base <=> Deoxynucleoside + Thymine
   enzyme: nucleoside deoxyribosyltransferase (EC 2.4.2.6)
   note: general reaction; natural substrates, nucleotide, protein
   ids: KEGG R02806
30. UDP-D-xylose + Flavonol 3-O-D-glycoside <=> UDP + Flavonol 3-O-D-xylosylglycoside
   enzyme: flavonol-3-O-glycoside xylosyltransferase (EC 2.4.2.35)
   note: natural substrates
   ids: KEGG R03268
31. tRNA guanine + 7-Aminomethyl-7-carbaguanine <=> tRNA 7-aminomethyl-7-carbaguanine + Guanine
   enzyme: tRNA-guanosine34 preQ1 transglycosylase (EC 2.4.2.29)
   note: natural substrates, nucleotide
   ids: 
32. dTDP-4-ethylamino-3-O-methyl-2,4-dideoxy-L-threo-pentopyranose + Calicheamicin PsAg <=> dTDP + Calicheamicin alpha1(I)
   enzyme:  (EC 2.4.2)
   note: natural substrates
   ids: 
33. dTDP-4-ethylamino-3-O-methyl-2,4-dideoxy-L-threo-pentopyranose + Calicheamicin alpha3(I) <=> dTDP + Calicheamicin gamma(1)I
   enzyme:  (EC 2.4.2)
   note: natural substrates
   ids: 
34. Undecaprenyl phosphate alpha-L-Ara4N + Lipid IVB <=> Lipid IIB + di-trans,poly-cis-Undecaprenyl phosphate
   enzyme: lipid IVA 4-amino-4-deoxy-L-arabinosyltransferase (EC 2.4.2.43)
   note: natural substrates, generic, polymer
   ids: 
35. UDP-D-xylose + Rib-ol-5-P-(->1)-Rib-ol-5-P-(->3)-beta-D-GalNAc-(1->3)-beta-D-GlcNAc-(1->4)-alpha-D-Man6P-1-Ser/Thr <=> UDP + beta-D-Xyl-(1->4)-Rib-ol-5-P-(->1)-Rib-ol-5-P-(->3)-beta-D-GalNAc-(1->3)-beta-D-GlcNAc-(1->4)-alpha-D-Man6P-1-Ser/Thr
   enzyme: alpha-dystroglycan beta1,4-xylosyltransferase (EC 2.4.2.61)
   note: natural substrates
   ids: 
36. beta-D-GlcA-(1->4)-beta-D-Xyl-(1->4)-Rib-ol-5-P-(->1)-Rib-ol-5-P-(->3)-beta-D-GalNAc-(1->3)-beta-D-GlcNAc-(1->4)-alpha-D-Man6P-1-Ser/Thr + UDP-D-xylose <=> alpha-D-Xyl-(1->3)-beta-D-GlcA-(1->4)-beta-D-Xyl-(1->4)-Rib-ol-5-P-(->1)-Rib-ol-5-P-(->3)-beta-D-GalNAc-(1->3)-beta-D-GlcNAc-(1->4)-alpha-D-Man6P-1-Ser/Thr + UDP
   enzyme:  (EC 2.4.2)
   note: natural substrates
   ids: 
37. UDP-D-xylose + alpha-D-Xyl-(1->3)-beta-D-Glc-1-Ser <=> UDP + alpha-D-Xyl-(1->3)-alpha-D-Xyl-(1->3)-beta-D-Glc-1-Ser
   enzyme: xylosyl alpha-1,3-xylosyltransferase (EC 2.4.2.62)
   note: natural substrates
   ids: 
38. ribonucleoside + nucleobase = ribonucleoside + nucleobase
   enzyme: nucleoside ribosyltransferase (EC 2.4.2.5)
   note: natural substrates, nucleotide, protein
   ids: MetaCyc NUCLEOSIDE-RIBOSYLTRANSFERASE-RXN
39. UDP-alpha-D-xylose + [protein with EGF-like domain]-3-O-(beta-D-glucosyl)-L-serine = [protein with EGF-like domain]-3-O-[alpha-D-xylosyl-(1rarr3)-beta-D-glucosyl]-L-serine + UDP + H+
   enzyme: UDP-D-xylose:beta-D-glucoside alpha-1,3-D-xylosyltransferase (EC 2.4.2.42)
   note: natural substrates, protein
   ids: MetaCyc RXN-11242
40. UDP-alpha-D-xylose + [protein with EGF-like domain]-3-O-[alpha-D-xylosyl-(1rarr3)-beta-D-glucosyl]-L-serine = [protein with EGF-like domain]-3-O-[alpha-D-xylosyl-(1rarr3)-alpha-D-xylosyl-(1rarr3)-beta-D-glucosyl]-L-serine + UDP + H+
   enzyme: xylosyl alpha-1,3-xylosyltransferase (EC 2.4.2.62)
   note: natural substrates, protein
   ids: MetaCyc RXN-21075
41. melibiose + galactinol = manninotriose + myo-inositol
   enzyme:  (EC 2.4.2)
   note: natural substrates
   ids: MetaCyc RXN-8433
42. 6-mercaptopurine-2'-deoxyriboside + phosphate = 6-mercaptopurine + 2-deoxy-alpha-D-ribose 1-phosphate
   enzyme: purine-nucleoside phosphorylase (EC 2.4.2.1)
   note: natural substrates
   ids: BRENDA BS457085
43. 5'-deoxy-5'-(hydroxyethylthio)adenosine + phosphate = adenine + 5-hydroxyethylthio-D-ribose 1-phosphate
   enzyme: S-methyl-5'-thioadenosine phosphorylase (EC 2.4.2.28)
   note: natural substrates
   ids: BRENDA BS354425
44. guanosine + 5-phospho-alpha-D-ribose 1-diphosphate = GMP + diphosphate
   enzyme: xanthine phosphoribosyltransferase (EC 2.4.2.22); hypoxanthine phosphoribosyltransferase (EC 2.4.2.8)
   note: natural substrates
   ids: BRENDA BS457178
45. guanine15 in tRNA + 7-cyano-7-carbaguanine = 7-cyano-7-carbaguanine15 in tRNA + guanine
   enzyme: tRNA-guanine15 transglycosylase (EC 2.4.2.48)
   note: natural substrates, generic, nucleotide
   ids: BRENDA BR50294
46. guanine34 in tRNA + 7-aminomethyl-7-carbaguanine = 7-aminomethyl-7-carbaguanine34 in tRNA + guanine
   enzyme: tRNA-guanosine34 preQ1 transglycosylase (EC 2.4.2.29)
   note: natural substrates, generic, nucleotide
   ids: BRENDA BR49513
47. guanine15 in tRNA + 7-cyano-7-deazaguanine = 7-cyano-7-deazaguanine15 in tRNA + guanine
   enzyme: tRNA-guanine15 transglycosylase (EC 2.4.2.48)
   note: natural substrates, generic, nucleotide
   ids: BRENDA BS436489
48. 9-beta-D-arabinosyl-2-fluoroadenine + phosphate = 2-fluoroadenine + beta-D-arabinose 1-phosphate
   enzyme: purine-nucleoside phosphorylase (EC 2.4.2.1)
   note: natural substrates
   ids: BRENDA BS457090
49. 2'-deoxy-beta-D-arabinofuranosyl-uracil + phosphate = uracil + 2-deoxy-beta-D-arabinofuranose
   enzyme: pyrimidine-nucleoside phosphorylase (EC 2.4.2.2)
   note: natural substrates
   ids: BRENDA BS457059
50. 2'-deoxy-2'-fluoro-beta-D-ribofuranosyl-uracil + phosphate = uracil + 2-deoxy-2-fluoro-beta-D-ribofuranose
   enzyme: pyrimidine-nucleoside phosphorylase (EC 2.4.2.2)
   note: natural substrates
   ids: BRENDA BS457058
51. 2'-deoxy-2'-fluoro-beta-D-arabinofuranosyl-uracil + phosphate = uracil + 2-deoxy-2-fluoro-beta-D-arabinofuranose
   enzyme: pyrimidine-nucleoside phosphorylase (EC 2.4.2.2)
   note: natural substrates
   ids: BRENDA BS457057
52. UDP-D-xylose + N4-[N-acetyl-beta-D-glucosaminyl-(1->2)-alpha-D-mannosyl-(1->3)-[N-acetyl-beta-D-glucosaminyl-(1->2)-alpha-D-mannosyl-(1->6)]-beta-D-mannosyl-(1->4)-N-acetyl-beta-D-glucosaminyl-(1->4)-N-acetyl-beta-D-glucosaminyl]asparagine = UDP + N4-[N-acetyl-beta-D-glucosaminyl-(1->2)-alpha-D-mannosyl-(1->3)-[N-acetyl-beta-D-glucosaminyl-(1->2)-alpha-D-mannosyl-(1->6)]-[beta-D-xylosyl-(1->2)]-beta-D-mannosyl-(1->4)-N-acetyl-beta-D-glucosaminyl-(1->4)-N-acetyl-beta-D-glucosaminyl]asparagine
   enzyme: glycoprotein 2-beta-D-xylosyltransferase (EC 2.4.2.38)
   note: natural substrates
   ids: BRENDA BS434844
53. UDP-alpha-D-xylose + cyanidin 3-O-(6-O-caffeoyl)-beta-D-glucoside = UDP + cyanidin 3-O-(6-O-caffeoyl)-beta-D-sambubioside
   enzyme: anthocyanidin 3-O-glucoside 2'''-O-xylosyltransferase (EC 2.4.2.51)
   note: natural substrates
   ids: BRENDA BS422114
54. UDP-alpha-D-xylose + N4-[beta-D-GlcNAc-(1->2)-alpha-D-Man-(1->3)-[beta-D-GlcNAc-(1->2)-alpha-D-Man-(1->6)]-beta-D-Man-(1->4)-beta-D-GlcNAc-(1->4)-beta-D-GlcNAc]-L-asparaginyl-[protein] = UDP + N4-[beta-D-GlcNAc-(1->2)-alpha-D-Man-(1->3)-[beta-D-GlcNAc-(1->2)-alpha-D-Man-(1->6)]-[beta-D-Xyl-(1->2)]-beta-D-Man-(1->4)-beta-D-GlcNAc-(1->4)-beta-D-GlcNAc]-L-asparaginyl-[protein]
   enzyme: glycoprotein 2-beta-D-xylosyltransferase (EC 2.4.2.38)
   note: natural substrates
   ids: BRENDA BR48870
55. UDP-D-xylose + N4-{N-acetyl-beta-D-glucosaminyl-(1->2)-alpha-D-mannosyl-(1->3)-[N-acetyl-beta-D-glucosaminyl-(1->2)-alpha-D-mannosyl-(1->6)]-beta-D-mannosyl-(1->4)-N-acetyl-beta-D-glucosaminyl-(1->4)-N-acetyl-beta-D-glucosaminyl}asparagine = UDP + N4-{N-acetyl-beta-D-glucosaminyl-(1->2)-alpha-D-mannosyl-(1->3)-[N-acetyl-beta-D-glucosaminyl-(1->2)-alpha-D-mannosyl-(1->6)]-[beta-D-xylosyl-(1->2)]-beta-D-mannosyl-(1->4)-N-acetyl-beta-D-glucosaminyl-(1->4)-N-acetyl-beta-D-glucosaminyl}asparagine
   enzyme: glycoprotein 2-beta-D-xylosyltransferase (EC 2.4.2.38)
   note: natural substrates
   ids: BRENDA BR36998
56. UDP-D-xylose + glucuronoxylomannan = UDP + [beta-D-xylose-(1,2)]-glucuronoxylomannan
   enzyme: glycoprotein 2-beta-D-xylosyltransferase (EC 2.4.2.38)
   note: natural substrates, polymer
   ids: BRENDA BS399097
57. UDP-D-xylose + flavonol 3-O-glycoside = UDP + flavonol 3-O-D-xylosylglycoside
   enzyme: flavonol-3-O-glycoside xylosyltransferase (EC 2.4.2.35)
   note: natural substrates
   ids: BRENDA BS353685
58. UDP-D-xylose + (glucosyl)xyloglucan = UDP + (xylosyl-glucosyl)xyloglucan
   enzyme: xyloglucan 6-xylosyltransferase (EC 2.4.2.39)
   note: natural substrates
   ids: BRENDA BS323231
59. UDP-D-xylose + proteoglycan core protein = UDP + proteoglycan core protein with xyloserine
   enzyme: protein xylosyltransferase (EC 2.4.2.26)
   note: natural substrates
   ids: BRENDA BS390336
60. UDP-D-xylose + proteoglycan core protein = UDP + proteoglycan core protein with xylosylserine
   enzyme: protein xylosyltransferase (EC 2.4.2.26)
   note: natural substrates
   ids: BRENDA BS390337
61. UDP-D-xylose + galactoxylomannan = UDP + [beta-D-xylose-(1,2)]-galactoxylomannan
   enzyme: glycoprotein 2-beta-D-xylosyltransferase (EC 2.4.2.38)
   note: natural substrates, polymer
   ids: BRENDA BS399095
62. UDP-D-xylose + galactoxylomannan = UDP + [beta-D-xylosyl-(1,2)]-galactoxylomannan
   enzyme: glycoprotein 2-beta-D-xylosyltransferase (EC 2.4.2.38)
   note: natural substrates, polymer
   ids: BRENDA BS399096
63. UDP-D-xylose + epidermal growth factor-like protein = UDP + epidermal growth factor-like protein with beta-D-xylosylserine
   enzyme: protein xylosyltransferase (EC 2.4.2.26)
   note: natural substrates
   ids: BRENDA BS434843
64. UDP-alpha-D-xylose + 3-O-[Rib-ol-P-Rib-ol-P-3-beta-D-GalNAc-(1->3)-beta-D-GlcNAc-(1->4)-O-6-P-alpha-D-Man]-Ser/Thr-[protein] = UDP + 3-O-[beta-D-Xyl-(1->4)-Rib-ol-P-Rib-ol-P-3-beta-D-GalNAc-(1->3)-beta-D-GlcNAc-(1->4)-O-6-P-alpha-D-Man]-Ser/Thr-[protein]
   enzyme: alpha-dystroglycan beta1,4-xylosyltransferase (EC 2.4.2.61)
   note: natural substrates, generic
   ids: BRENDA BR52536
65. UDP-alpha-D-xylose + [protein with EGF-like domain]-3-O-(beta-D-glucosyl)-L-serine = UDP + [protein with EGF-like domain]-3-O-[alpha-D-xylosyl-(1->3)-beta-D-glucosyl]-L-serine
   enzyme: UDP-D-xylose:beta-D-glucoside alpha-1,3-D-xylosyltransferase (EC 2.4.2.42)
   note: natural substrates
   ids: BRENDA BR49175
66. UDP-alpha-D-xylose + [protein with EGF-like domain]-3-O-[alpha-D-xylosyl-(1->3)-beta-D-glucosyl]-L-serine = UDP + [protein with EGF-like domain]-3-O-[alpha-D-xylosyl-(1->3)-alpha-D-xylosyl-(1->3)-beta-D-glucosyl]-L-serine
   enzyme: xylosyl alpha-1,3-xylosyltransferase (EC 2.4.2.62)
   note: natural substrates
   ids: BRENDA BR49176
67. UDP-alpha-D-xylose + [factor VII protein with EGF-like domain 1]-L-serine = UDP + [factor VII protein with EGF-like domain 1]-3-O-(beta-D-xylosyl)-L-serine
   enzyme: EGF-domain serine xylosyltransferase (EC 2.4.2.63)
   note: natural substrates
   ids: BRENDA BS454680
68. UDP-alpha-D-xylose + [factor VII protein with EGF-like domain]-L-serine = UDP + [factor VII protein with EGF-like domain]-3-O-(beta-D-xylosyl)-L-serine
   enzyme: EGF-domain serine xylosyltransferase (EC 2.4.2.63)
   note: natural substrates
   ids: BRENDA BS454681
69. UDP-alpha-D-xylose + [Notch protein with EGF-like domain]-L-serine = UDP + [Notch protein with EGF-like domain]-3-O-(beta-D-xylosyl)-L-serine
   enzyme: EGF-domain serine xylosyltransferase (EC 2.4.2.63)
   note: natural substrates
   ids: BRENDA BS454683
70. UDP-alpha-D-xylose + [Notch1 protein with EGF-like domain 12]-L-serine = UDP + [Notch1 protein with EGF-like domain 12]-3-O-(beta-D-xylosyl)-L-serine
   enzyme: EGF-domain serine xylosyltransferase (EC 2.4.2.63)
   note: natural substrates
   ids: BRENDA BS454684
71. UDP-alpha-D-xylose + [Notch 2 protein with EGF-like domain]-L-serine = UDP + [Notch 2 protein with EGF-like domain]-3-O-(beta-D-xylosyl)-L-serine
   enzyme: EGF-domain serine xylosyltransferase (EC 2.4.2.63)
   note: natural substrates
   ids: BRENDA BS454682
72. UDP-alpha-D-xylose + [Notch2 protein with EGF-like domain]-L-serine = UDP + [Notch2 protein with EGF-like domain]-3-O-(beta-D-xylosyl)-L-serine
   enzyme: EGF-domain serine xylosyltransferase (EC 2.4.2.63)
   note: natural substrates
   ids: BRENDA BS454685
73. UDP-alpha-D-xylose + beta-D-glucuronosyl-(1->3)-alpha-D-xylosyl-(1->3)-[3)-beta-D-glucuronosyl-(1->3)-alpha-D-xylosyl-(1->]n-[O-mannosyl-chain of alpha-dystroglycan] = UDP + alpha-D-xylosyl-(1->3)-beta-D-glucuronosyl-(1->3)-alpha-D-xylosyl-(1->3)-[3)-beta-D-glucuronosyl-(1->3)-alpha-D-xylosyl-(1->]n-[O-mannosyl-chain of alpha-dystroglycan]]
   enzyme: alpha-dystroglycan xylosyltransferase (EC 2.4.2.B18)
   note: natural substrates
   ids: BRENDA BR53160
74. UDP-alpha-D-xylose + beta-D-glucuronosyl-[O-mannosyl-chain of alpha-dystroglycan] = UDP + alpha-D-xylosyl-(1->3)-beta-D-glucuronosyl-(1->3)-[O-mannosyl-chain of alpha-dystroglycan]
   enzyme: alpha-dystroglycan xylosyltransferase (EC 2.4.2.B18)
   note: natural substrates
   ids: BRENDA BR53159
75. UDP-D-xylose + Glcbeta(1-4)(Xylalpha(1-6))Glcbeta(1-4)(Xylalpha(1-6))Glcbeta-R = UDP + Xylalpha(1-6)Glcbeta(1-4)(Xylalpha(1-6))Glcbeta(1-4)(Xylalpha(1-6))Glcbeta-R
   enzyme: xyloglucan 6-xylosyltransferase (EC 2.4.2.39)
   note: natural substrates, generic
   ids: BRENDA BR44277
76. UDP-xylose + mannosyl-alpha-(1,3)-mannosyl-alpha-(1,4)-galactosyl-beta-(1,6)-mannosyl-alpha-(1,2)-inositol phosphorylceramide = UDP + mannosyl-alpha-(1,3)-[xylosyl-beta-(1,2)]-mannosyl-alpha-(1,4)-galactosyl-beta-(1,6)-mannosyl-alpha-(1,2)-inositol phosphorylceramide
   enzyme: glycoprotein 2-beta-D-xylosyltransferase (EC 2.4.2.38)
   note: natural substrates, generic
   ids: BRENDA BS399113
77. UDP-xylose + mannosyl-alpha-(1,6)-mannosyl-alpha-(1,3)-mannosyl-alpha-(1,4)-galactosyl-beta-(1,6)-mannosyl-alpha-(1,2)-inositol phosphorylceramide = UDP + mannosyl-alpha-(1,6)-mannosyl-alpha-(1,3)-[xylosyl-beta-(1,2)]-mannosyl-alpha-(1,4)-galactosyl-beta-(1,6)-mannosyl-alpha-(1,2)-inositol phosphorylceramide
   enzyme: glycoprotein 2-beta-D-xylosyltransferase (EC 2.4.2.38)
   note: natural substrates, generic
   ids: BRENDA BS399114
78. UDP-L-arabinose + (indol-3-yl)acetyl-1D-myo-inositol = UDP + (indol-3-yl)acetyl-myo-inositol 3-L-arabinoside
   enzyme: indolylacetylinositol arabinosyltransferase (EC 2.4.2.34)
   note: natural substrates
   ids: BRENDA BR44274
79. guanine34 in tRNA + queuine = queuine34 in tRNA + guanine
   enzyme: tRNA-guanosine34 queuine transglycosylase (EC 2.4.2.64)
   note: natural substrates, nucleotide
   ids: BRENDA BR48053
80. 5-methyluridine + phosphate = 5-methyluracil + alpha-D-ribose 1-phosphate
   enzyme: pyrimidine-nucleoside phosphorylase (EC 2.4.2.2); uridine phosphorylase (EC 2.4.2.3)
   note: natural substrates
   ids: BRENDA BS355349
81. nicotinamide + Nomega-(ADP-D-ribosyl)-agmatine-L-arginine = NAD+ + agmatine L-arginine
   enzyme: NAD+-protein-arginine ADP-ribosyltransferase (EC 2.4.2.31)
   note: natural substrates
   ids: BRENDA BS434708
82. NAD+ + elongation factor 2 = nicotinamide + ADPribose-elongation factor 2
   enzyme: NAD+-diphthamide ADP-ribosyltransferase (EC 2.4.2.36)
   note: natural substrates
   ids: BRENDA BS323226
83. eEF2 + NAD+ = eEF2 N-(ADP-D-ribosyl)diphthamide + NADH + H+
   enzyme: NAD+-diphthamide ADP-ribosyltransferase (EC 2.4.2.36)
   note: natural substrates, generic
   ids: BRENDA BS398866
84. NAD+ + [actin]-L-arginine177 = nicotinamide + [actin]-N-(ADP-D-ribosyl)-L-arginine177 + H+
   enzyme: NAD+-protein-arginine ADP-ribosyltransferase (EC 2.4.2.31)
   note: natural substrates
   ids: BRENDA BS428827
85. NAD+ + Galphai = nicotinamide + (ADP-D-ribosyl)-Galphai + H+
   enzyme: NAD+ ADP-ribosyltransferase (EC 2.4.2.30)
   note: natural substrates
   ids: BRENDA BS457222
86. NAD+ + diphthamide-[Escherichia coli elongation factor Tu] = nicotinamide + N-(ADP-D-ribosyl)diphthamide-[Escherichia coli elongation factor Tu]
   enzyme: NAD+-diphthamide ADP-ribosyltransferase (EC 2.4.2.36)
   note: natural substrates
   ids: BRENDA BS457233
87. NAD+ + Rab31 = nicotinamide + (ADP-D-ribosyl)-Rab31 + H+
   enzyme: NAD+ ADP-ribosyltransferase (EC 2.4.2.30)
   note: natural substrates
   ids: BRENDA BS457223
88. NAD+ + p53 = nicotinamide + (ADP-D-ribosyl)-p53
   enzyme: NAD+ ADP-ribosyltransferase (EC 2.4.2.30)
   note: natural substrates
   ids: BRENDA BS386595
89. NAD+ + 5,6-dimethylbenzimidazole = nicotinamide + alpha-5,6-dimethylbenzimidazole adenine dinucleotide
   enzyme: nicotinate-nucleotide-dimethylbenzimidazole phosphoribosyltransferase (EC 2.4.2.21)
   note: natural substrates, nucleotide
   ids: BRENDA BS378716
90. NAD+ + agmatine = nicotinamide + Nomega-(ADP-D-ribosyl)-agmatine
   enzyme: NAD+-protein-arginine ADP-ribosyltransferase (EC 2.4.2.31)
   note: natural substrates
   ids: BRENDA BS434700
91. NAD+ + histone H2A = nicotinamide + (ADP-D-ribosyl)-histone H2A
   enzyme: NAD+ ADP-ribosyltransferase (EC 2.4.2.30)
   note: natural substrates
   ids: BRENDA BS375191
92. NAD+ + Ras = nicotinamide + (ADP-D-ribosyl)-Ras
   enzyme: NAD+ ADP-ribosyltransferase (EC 2.4.2.30)
   note: natural substrates
   ids: BRENDA BS386597
93. NAD+ + histone H2B = nicotinamide + (ADP-D-ribosyl)-histone H2B
   enzyme: NAD+ ADP-ribosyltransferase (EC 2.4.2.30)
   note: natural substrates
   ids: BRENDA BS375192
94. NAD+ + vimentin = nicotinamide + (ADP-D-ribosyl)-vimentin
   enzyme: NAD+ ADP-ribosyltransferase (EC 2.4.2.30)
   note: natural substrates
   ids: BRENDA BS386599
95. NAD+ + topoisomerase I = nicotinamide + (ADP-D-ribosyl)-topoisomerase I
   enzyme: NAD+ ADP-ribosyltransferase (EC 2.4.2.30)
   note: natural substrates
   ids: BRENDA BS386598
96. human neutrophil peptide-1 + NAD+ = Nomega-(ADP-D-ribosyl)-L-arginine-human neutrophil peptide-1 + nicotinamide
   enzyme: NAD+-protein-arginine ADP-ribosyltransferase (EC 2.4.2.31)
   note: natural substrates, generic, protein
   ids: BRENDA BS386508
97. NAD+ + moesin = nicotinamide + (ADP-D-ribosyl)-moesin
   enzyme: NAD+ ADP-ribosyltransferase (EC 2.4.2.30)
   note: natural substrates
   ids: BRENDA BS386594
98. NAD+ + polyarginine = nicotinamide + Nomega-(ADP-D-ribosyl)-polyarginine
   enzyme: NAD+-protein-arginine ADP-ribosyltransferase (EC 2.4.2.31)
   note: natural substrates, generic, polymer
   ids: BRENDA BS434704
99. NAD+ + RNA polymerase = nicotinamide + (ADP-D-ribosyl)-RNA polymerase
   enzyme: NAD+ ADP-ribosyltransferase (EC 2.4.2.30)
   note: natural substrates
   ids: BRENDA BS375193
100. NAD+ + cyclophilin A = nicotinamide + (ADP-D-ribosyl)-cyclophilin A
   enzyme: NAD+ ADP-ribosyltransferase (EC 2.4.2.30)
   note: natural substrates
   ids: BRENDA BS386593
101. NAD+ + (ADP-D-ribosyl)n-p21ras = nicotinamide + (ADP-D-ribosyl)n+1-p21ras
   enzyme: NAD+ ADP-ribosyltransferase (EC 2.4.2.30)
   note: natural substrates
   ids: BRENDA BS378711
102. NAD+ + (ADP-D-ribosyl)n-rab4 = nicotinamide + (ADP-D-ribosyl)n+1-rab4
   enzyme: NAD+ ADP-ribosyltransferase (EC 2.4.2.30)
   note: natural substrates
   ids: BRENDA BS378712
103. NAD+ + (ADP-D-ribosyl)n-Rab5 = nicotinamide + (ADP-D-ribosyl)n+1-Rab5
   enzyme: NAD+ ADP-ribosyltransferase (EC 2.4.2.30)
   note: natural substrates
   ids: BRENDA BS378713
104. NAD+ + (ADP-D-ribosyl)n-RalA = nicotinamide + (ADP-D-ribosyl)n+1-RalA
   enzyme: NAD+ ADP-ribosyltransferase (EC 2.4.2.30)
   note: natural substrates
   ids: BRENDA BS378714
105. NAD+ + (ADP-D-ribosyl)n-Ras = nicotinamide + (ADP-D-ribosyl)n+1-Ras
   enzyme: NAD+ ADP-ribosyltransferase (EC 2.4.2.30)
   note: natural substrates
   ids: BRENDA BS378715
106. integrin alpha7 + NAD+ = (ADP-D-ribosyl)-integrin alpha7 + nicotinamide
   enzyme: NAD+ ADP-ribosyltransferase (EC 2.4.2.30)
   note: natural substrates
   ids: BRENDA BS386509
107. NAD+ + Ras GTPase = nicotinamide + (ADP-D-ribosyl)-Ras GTPase
   enzyme: NAD+ ADP-ribosyltransferase (EC 2.4.2.30)
   note: natural substrates
   ids: BRENDA BS386596
108. NAD+ + essential ribosomal elongation factor 2 = nicotinamide + H+ + ADP-ribosylated essential ribosomal elongation factor 2
   enzyme: NAD+-diphthamide ADP-ribosyltransferase (EC 2.4.2.36)
   note: natural substrates
   ids: BRENDA BS398960
109. NAD+ + Rab5 protein = nicotinamide + (ADP-D-ribosyl)-Rab5 protein + H+
   enzyme: NAD+ ADP-ribosyltransferase (EC 2.4.2.30)
   note: natural substrates
   ids: BRENDA BS398962
110. NAD+ + Rab9 protein = nicotinamide + (ADP-D-ribosyl)-Rab9 protein + H+
   enzyme: NAD+ ADP-ribosyltransferase (EC 2.4.2.30)
   note: natural substrates
   ids: BRENDA BS398963
111. NAD+ + (ADP-D-ribosyl)n-RhoA protein = nicotinamide + (ADP-D-ribosyl)n+1-RhoA protein + H+
   enzyme: NAD+ ADP-ribosyltransferase (EC 2.4.2.30)
   note: natural substrates, generic
   ids: BRENDA BS434699
112. NAD+ + (ADP-D-ribosyl)n-aryl hydrocarbon receptor = nicotinamide + (ADP-D-ribosyl)n+1-aryl hydrocarbon receptor + H+
   enzyme: NAD+ ADP-ribosyltransferase (EC 2.4.2.30)
   note: natural substrates, generic
   ids: BRENDA BS434696
113. NAD+ + (ADP-D-ribosyl)n-NEMO protein = nicotinamide + (ADP-D-ribosyl)n+1-NEMO protein + H+
   enzyme: NAD+ ADP-ribosyltransferase (EC 2.4.2.30)
   note: natural substrates
   ids: BRENDA BS434697
114. NAD+ + (ADP-D-ribosyl)n-P2X7 ion channel = nicotinamide + (ADP-D-ribosyl)n+1-P2X7 ion channel + H+
   enzyme: NAD+ ADP-ribosyltransferase (EC 2.4.2.30)
   note: natural substrates, generic
   ids: BRENDA BS434698
115. NAD+ + glucose-regulated protein of 78 kDa/immunoglobulin heavy-chainbinding protein L-arginine = nicotinamide + Nomega-(ADP-D-ribosyl)-glucose-regulated protein of 78 kDa/immunoglobulin heavy-chainbinding protein-L-arginine
   enzyme: NAD+-protein-arginine ADP-ribosyltransferase (EC 2.4.2.31)
   note: natural substrates
   ids: BRENDA BS434702
116. NAD+ + MazF L-arginine = nicotinamide + Nomega-(ADP-D-ribosyl)-MazF-L-arginine
   enzyme: NAD+-protein-arginine ADP-ribosyltransferase (EC 2.4.2.31)
   note: natural substrates
   ids: BRENDA BS434703
117. NAD+ + [Fe protein]-L-arginine = nicotinamide + [Fe protein]-Nomega-alpha-(ADP-D-ribosyl)-L-arginine
   enzyme: NAD+-dinitrogen-reductase ADP-D-ribosyltransferase (EC 2.4.2.37)
   note: natural substrates
   ids: BRENDA BS434706
118. NAD+ + (ADP-D-ribosyl)n-beta-transducin repeat-containing protein = nicotinamide + (ADP-D-ribosyl)n+1-beta-transducin repeat-containing protein + H+
   enzyme: NAD+ ADP-ribosyltransferase (EC 2.4.2.30)
   note: natural substrates
   ids: BRENDA BS457221
119. NAD+ + (ADP-D-ribosyl)n-tyrosine kinase Btk = nicotinamide + (ADP-D-ribosyl)n+1-tyrosine kinase Btk + H+
   enzyme: NAD+ ADP-ribosyltransferase (EC 2.4.2.30)
   note: natural substrates
   ids: BRENDA BS457225
120. NAD+ + (ADP-D-ribosyl)n-tyrosine kinase Csk = nicotinamide + (ADP-D-ribosyl)n+1-tyrosine kinase Csk + H+
   enzyme: NAD+ ADP-ribosyltransferase (EC 2.4.2.30)
   note: natural substrates
   ids: BRENDA BS457226
121. NAD+ + (ADP-D-ribosyl)n-tyrosine kinase Hck = nicotinamide + (ADP-D-ribosyl)n+1-tyrosine kinase Hck + H+
   enzyme: NAD+ ADP-ribosyltransferase (EC 2.4.2.30)
   note: natural substrates
   ids: BRENDA BS457227
122. NAD+ + (ADP-D-ribosyl)n-tyrosine kinase Lyn = nicotinamide + (ADP-D-ribosyl)n+1-tyrosine kinase Lyn + H+
   enzyme: NAD+ ADP-ribosyltransferase (EC 2.4.2.30)
   note: natural substrates
   ids: BRENDA BS457228
123. NAD+ + (ADP-D-ribosyl)n-tyrosine kinase Src = nicotinamide + (ADP-D-ribosyl)n+1-tyrosine kinase Src + H+
   enzyme: NAD+ ADP-ribosyltransferase (EC 2.4.2.30)
   note: natural substrates
   ids: BRENDA BS457229
124. NAD+ + (ADP-D-ribosyl)n-tyrosine kinase Syk = nicotinamide + (ADP-D-ribosyl)n+1-tyrosine kinase Syk + H+
   enzyme: NAD+ ADP-ribosyltransferase (EC 2.4.2.30)
   note: natural substrates
   ids: BRENDA BS457230
125. NAD+ + (ADP-D-ribosyl)n-tyrosine kinase Tec = nicotinamide + (ADP-D-ribosyl)n+1-tyrosine kinase Tec + H+
   enzyme: NAD+ ADP-ribosyltransferase (EC 2.4.2.30)
   note: natural substrates
   ids: BRENDA BS457231
126. NAD+ + (ADP-D-ribosyl)n-tyrosine kinase Yes1 = nicotinamide + (ADP-D-ribosyl)n+1-tyrosine kinase Yes1 + H+
   enzyme: NAD+ ADP-ribosyltransferase (EC 2.4.2.30)
   note: natural substrates
   ids: BRENDA BS457232
127. histone + NAD+ = Nomega-[(2'-phospho-ADP)-D-ribosyl]-histone-L-arginine + nicotinamide + H+
   enzyme: NAD+-protein-arginine ADP-ribosyltransferase (EC 2.4.2.31)
   note: natural substrates, protein
   ids: BRENDA BS386503
128. purine base + 2-deoxy-D-ribosyl-base = purine deoxyribonucleoside + base
   enzyme: nucleoside deoxyribosyltransferase (EC 2.4.2.6)
   note: natural substrates, generic, nucleotide, protein
   ids: BRENDA BS399004
129. more = more
   enzyme: NAD+-protein-arginine ADP-ribosyltransferase (EC 2.4.2.31)
   note: natural substrates, generic
   ids: BRENDA BS1440
130. 8-azaguanine + alpha-D-ribose 1-phosphate = 8-azaguanosine + phosphate
   enzyme: purine-nucleoside phosphorylase (EC 2.4.2.1)
   note: natural substrates
   ids: BRENDA BS379087
131. 5-bromo-thymidine + phosphate = 5-bromo-thymine + alpha-D-ribose 1-phosphate
   enzyme: pyrimidine-nucleoside phosphorylase (EC 2.4.2.2)
   note: natural substrates
   ids: BRENDA BS457076
132. 1-methyladenosine + phosphate = 1-methyladenine + alpha-D-ribose 1-phosphate
   enzyme: purine-nucleoside phosphorylase (EC 2.4.2.1)
   note: natural substrates
   ids: BRENDA BS457045
133. 5-iodo-thymidine + phosphate = 5-iodo-thymine + alpha-D-ribose 1-phosphate
   enzyme: pyrimidine-nucleoside phosphorylase (EC 2.4.2.2)
   note: natural substrates
   ids: BRENDA BS457079
134. 7-methylguanosine + phosphate = 7-methylguanine + alpha-D-ribose 1-phosphate
   enzyme: purine-nucleoside phosphorylase (EC 2.4.2.1)
   note: natural substrates
   ids: BRENDA BS323157
135. trans,octacis-decaprenylphospho-beta-D-arabinofuranose + [beta-D-galactofuranosyl-(1->5)-beta-D-galactofuranosyl-(1->6)]2-[[beta-D-arabinofuranosyl-(1->5)]-beta-D-galactofuranosyl-(1->5)-beta-D-galactofuranosyl-(1->6)]-[beta-D-galactofuranosyl-(1->5)-beta-D-galactofuranosyl-(1->6)]-[[beta-D-arabinofuranosyl-(1->5)]-beta-D-galactofuranosyl-(1->5)-beta-D-galactofuranosyl-(1->6)]-[beta-D-galactofuranosyl-(1->5)-beta-D-galactofuranosyl-(1->6)]-[[beta-D-arabinofuranosyl-(1->5)]-beta-D-galactofuranosyl-(1->5)-beta-D-galactofuranosyl-(1->6)]-[beta-D-galactofuranosyl-(1->5)-beta-D-galactofuranosyl-(1->6)]7-beta-D-galactofuranosyl-(1->5)-beta-D-galactofuranosyl-(1->4)-alpha-L-rhamnopyranosyl-(1->3)-N-acetyl-alpha-D-glucosaminyl-diphospho-trans,octacis-decaprenol = trans,octacis-decaprenyl phosphate + [beta-D-galactofuranosyl-(1->5)-[beta-D-arabinofuranosyl-(1->3)]-beta-D-galactofuranosyl-(1->6)]-[beta-D-galactofuranosyl-(1->5)-beta-D-galactofuranosyl-(1->6)]-[[beta-D-arabinofuranosyl-(1->5)]-beta-D-galactofuranosyl-(1->5)-beta-D-galactofuranosyl-(1->6)]-[beta-D-galactofuranosyl-(1->5)-beta-D-galactofuranosyl-(1->6)]-[[beta-D-arabinofuranosyl-(1->5)]-beta-D-galactofuranosyl-(1->5)-beta-D-galactofuranosyl-(1->6)]-[beta-D-galactofuranosyl-(1->5)-beta-D-galactofuranosyl-(1->6)]-[[beta-D-arabinofuranosyl-(1->5)]-beta-D-galactofuranosyl-(1->5)-beta-D-galactofuranosyl-(1->6)]-[beta-D-galactofuranosyl-(1->5)-beta-D-galactofuranosyl-(1->6)]7-beta-D-galactofuranosyl-(1->5)-beta-D-galactofuranosyl-(1->4)-alpha-L-rhamnopyranosyl-(1->3)-N-acetyl-alpha-D-glucosaminyl-diphospho-trans,octacis-decaprenol
   enzyme: arabinofuranan 3-O-arabinosyltransferase (EC 2.4.2.47)
   note: natural substrates
   ids: BRENDA BR50191
136. 3 trans,octacis-decaprenylphospho-beta-D-arabinofuranose + [beta-D-galactofuranosyl-(1->5)-beta-D-galactofuranosyl-(1->6)]14-beta-D-galactofuranosyl-(1->5)-beta-D-galactofuranosyl-(1->4)-alpha-L-rhamnopyranosyl-(1->3)-N-acetyl-alpha-D-glucosaminyl-diphospho-trans,octacis-decaprenol = 3 trans,octacis-decaprenyl phosphate + [beta-D-galactofuranosyl-(1->5)-beta-D-galactofuranosyl-(1->6)]2-[[beta-D-arabinofuranosyl-(1->5)]-beta-D-galactofuranosyl-(1->5)-beta-D-galactofuranosyl-(1->6)]-[beta-D-galactofuranosyl-(1->5)-beta-D-galactofuranosyl-(1->6)]-[[beta-D-arabinofuranosyl-(1->5)]-beta-D-galactofuranosyl-(1->5)-beta-D-galactofuranosyl-(1->6)]-[beta-D-galactofuranosyl-(1->5)-beta-D-galactofuranosyl-(1->6)]-[[beta-D-arabinofuranosyl-(1->5)]-beta-D-galactofuranosyl-(1->5)-beta-D-galactofuranosyl-(1->6)]-[beta-D-galactofuranosyl-(1->5)-beta-D-galactofuranosyl-(1->6)]7-beta-D-galactofuranosyl-(1->5)-beta-D-galactofuranosyl-(1->4)-alpha-L-rhamnopyranosyl-(1->3)-N-acetyl-alpha-D-glucosaminyl-diphospho-trans,octacis-decaprenol
   enzyme: galactan 5-O-arabinofuranosyltransferase (EC 2.4.2.46)
   note: natural substrates
   ids: BRENDA BR50189
137. UDP-beta-L-arabinofuranose + [protein]-trans-4-hydroxy-L-proline = UDP + [protein]-O-(beta-L-arabinofuranosyl)-trans-4-hydroxy-L-proline
   enzyme: hydroxyproline O-arabinosyltransferase (EC 2.4.2.58)
   note: natural substrates
   ids: BRENDA BR51668
138. 4-amino-4-deoxy-alpha-L-arabinopyranosyl di-trans,poly-cis-undecaprenyl phosphate + lipid IVA = lipid IIA + di-trans,poly-cis-undecaprenyl phosphate
   enzyme: lipid IVA 4-amino-4-deoxy-L-arabinosyltransferase (EC 2.4.2.43)
   note: natural substrates, polymer
   ids: BRENDA BS407060
139. (3-deoxy-alpha-D-manno-oct-2-ulopyranosylonate)-(2->4)-(3-deoxy-alpha-D-manno-oct-2-ulopyranosylonate)-(2->6)-2-deoxy-2-{[(3R)-3-hydroxytetradecanoyl]amino}-3-O-[(3R)-3-hydroxytetradecanoyl]-4-O-phosphono-beta-D-glucopyranosyl-(1->6)-2-deoxy-3-O-[(3R)-3-hydroxytetradecanoyl]-2-{[(3R)-3-hydroxytetradecanoyl]amino}-1-O-phosphono-alpha-D-glucopyranose + 4-amino-4-deoxy-alpha-L-arabinopyranosyl undecaprenyl phosphate = (3-deoxy-alpha-D-manno-oct-2-ulopyranosylonate)-(2->4)-(3-deoxy-alpha-D-manno-oct-2-ulopyranosylonate)-(2->6)-2-deoxy-2-{[(3R)-3-hydroxytetradecanoyl]amino}-3-O-[(3R)-3-hydroxytetradecanoyl]-4-O-phosphono-beta-D-glucopyranosyl-(1->6)-2-deoxy-3-O-[(3R)-3-hydroxytetradecanoyl]-2-{[(3R)-3-hydroxytetradecanoyl]amino}-1-O-(4-amino-4-deoxy-alpha-L-arabinopyranosyl)phosphono-alpha-D-glucopyranose + undecaprenyl phosphate
   enzyme: (KDO)2-lipid IV(A) 4-amino-4-deoxy-L-arabinosyltransferase (EC 2.4.2.B4)
   note: natural substrates
   ids: BRENDA BR49178
140. 3-deoxy-alpha-D-manno-oct-2-ulopyranosyl-(2->4)-3-deoxy-alpha-D-manno-oct-2-ulopyranosyl-(2->6)-2-deoxy-2-[[(3R)-3-hydroxypentadecanoyl]amino]-3-O-[(3R)-3-hydroxytetradecanoyl]-4-O-phosphono-beta-D-glucopyranosyl-(1->6)-2-deoxy-3-O-[(3R)-3-hydroxytetradecanoyl]-2-[[(3R)-3-hydroxytetradecanoyl]amino]-1-O-phosphono-alpha-D-glucopyranose + 4-amino-4-deoxy-alpha-L-arabinopyranosyl undecaprenyl phosphate = 3-deoxy-alpha-D-manno-oct-2-ulopyranosyl-(2->4)-3-deoxy-alpha-D-manno-oct-2-ulopyranosyl-(2->6)-2-deoxy-2-[[(3R)-3-hydroxypentadecanoyl]amino]-3-O-[(3R)-3-hydroxytetradecanoyl]-4-O-(4-amino-4-deoxy-alpha-L-arabinopyranosyl)phosphono-beta-D-glucopyranosyl-(1->6)-2-deoxy-3-O-[(3R)-3-hydroxytetradecanoyl]-2-[[(3R)-3-hydroxytetradecanoyl]amino]-1-O-(4-amino-4-deoxy-alpha-L-arabinopyranosyl)phosphono-alpha-D-glucopyranose + undecaprenyl phosphate
   enzyme: (KDO)2-lipid IV(A) 4-amino-4-deoxy-L-arabinosyltransferase (EC 2.4.2.B4)
   note: natural substrates
   ids: BRENDA BS402345
141. pyrimidine base + 2-deoxy-D-ribosyl-base = pyrimidine deoxyribonucleoside + base
   enzyme: nucleoside deoxyribosyltransferase (EC 2.4.2.6)
   note: natural substrates, generic, nucleotide, protein
   ids: BRENDA BS399005